Evoprenine
KEGG compound C10666

## Properties
* Formula: C20H21NO4
* Exact mass: 339.1471
* Mol weight: 339.38

## Classification
* Phytochemical compounds > Alkaloids > Alkaloids derived from tryptophan and anthranilic acid > Acridone alkaloids

## Cross-references
* CAS: 16584-45-5
* PubChem: 12849
* ChEBI: 4950
* KNApSAcK: C00002156
* J-GLOBAL: J13.367A
